Caption: Schematic drawing of the metabolic pathway for the synthesis of indoxyl sulfate (IS) and possible action in bone tissues.
Paper: Indoxyl sulfate, a uremic toxin in chronic kidney disease, suppresses both bone formation and bone resorption. Kenta Watanabe, et al. FEBS Open Bio. 2017 Aug;7(8):1178-1185. PMC5536993, F1
Pathway figure: Schematic drawing of the metabolic pathway for the synthesis of indoxyl sulfate (IS) and possible action in bone tissues
